MNXR111683: R08104

Reaction: NADH (MNXM10) + H(+) (MNXM1) + O2 (MNXM735438) + monofluorobenzene (MNXM7534) = 1-Fluorocyclohexadiene-cis,cis-1,2-diol (MNXM6611) + NAD(+) (MNXM8)
Mass and charge balanced.
Compounds:
- NADH (MNXM10; chebi:57945), C21H27N7O14P2, charge -2, SMILES NC(=O)C1=CN([C@@H]2O[C@H](COP(=O)([O-])OP(=O)([O-])OC[C@H]3O[C@@H](N4C=NC5=C4N=CN=C5N)[C@H](O)[C@@H]3O)[C@@H](O)[C@H]2O)C=CC1
- H(+) (MNXM1; mnx:PROTON), H, charge 1, SMILES [H+]
- O2 (MNXM735438; chebi:15379), O2, charge 0, SMILES O=O
- monofluorobenzene (MNXM7534; chebi:5115), C6H5F, charge 0, SMILES FC1=CC=CC=C1
- 1-Fluorocyclohexadiene-cis,cis-1,2-diol (MNXM6611; chebi:80526), C6H7FO2, charge 0, SMILES O[C@H]1C=CC=C[C@]1(O)F
- NAD(+) (MNXM8; chebi:57540), C21H26N7O14P2, charge -1, SMILES NC(=O)C1=CC=C[N+]([C@@H]2O[C@H](COP(=O)([O-])OP(=O)([O-])OC[C@H]3O[C@@H](N4C=NC5=C4N=CN=C5N)[C@H](O)[C@@H]3O)[C@@H](O)[C@H]2O)=C1
EC numbers: 1.14.12.-

The same reaction in each source database:
- KEGG R08104: Fluorobenzene + NADH + H+ + Oxygen <=> 1-Fluorocyclohexadiene-cis,cis-1,2-diol + NAD+
- ModelSEED rxn07893 (R08104): NADH + O2 + H+ + Fluorobenzene = NAD + 1-Fluorocyclohexadiene-cis,cis-1,2-diol
